Regulatory module: Module M20: polysaccharide catabolic process
Species: Bacillus subtilis subsp. subtilis str. 168
Database: Abasy Atlas
Enriched processes: polysaccharide catabolic process (GO:0000272, q = 1.5e-05); phosphoenolpyruvate-dependent sugar phosphotransferase system (GO:0009401, q = 2.5e-03); polysaccharide transport (GO:0015774, q = 1.5e-05)
Method: natural decomposition of the regulatory network into locally independent modules

Genes:
- gmuA: PTS system oligo-beta-mannoside transporter subunit IIA
- gmuB: PTS system oligo-beta-mannoside transporter subunit IIB
- gmuC: PTS system oligo-beta-mannoside transporter subunit IIC
- gmuD: 6-phospho-beta-glucosidase GmuD
- gmuE: fructokinase
- gmuF: mannose-6-phosphate isomerase GmuF
- gmuG: mannan endo-1,4-beta-mannosidase
- gmuR: GntR family transcriptional regulator
